MNXR199827: reaction in the MetaNetX namespace

Reaction: 2-oxoglutarate (MNXM1368744) + hygromycin C (MNXM1559732) + O2 (MNXM735438) = CO2 (MNXM13) + succinate (MNXM25) + hygromycin B (MNXM732871) + H2O (WATER)
Mass and charge balanced.
Compounds:
- 2-oxoglutarate (MNXM1368744; chebi:16810), C5H4O5, charge -2, SMILES O=C([O-])CCC(=O)C(=O)[O-]
- hygromycin C (MNXM1559732; metacycM:CPD-25583), C20H42N3O13, charge 3, SMILES C[NH2+][C@H]1C[C@@H]([NH3+])[C@H](O)[C@@H](O[C@@H]2O[C@H](CO)[C@H](O)[C@H](O[C@H]3O[C@H]([C@H]([NH3+])CO)[C@H](O)[C@H](O)[C@H]3O)[C@@H]2O)[C@@H]1O
- O2 (MNXM735438; chebi:15379), O2, charge 0, SMILES O=O
- CO2 (MNXM13; chebi:16526), CO2, charge 0, SMILES O=C=O
- succinate (MNXM25; chebi:30031), C4H4O4, charge -2, SMILES O=C([O-])CCC(=O)[O-]
- hygromycin B (MNXM732871; metacycM:HYGROMYCIN-B), C20H40N3O13, charge 3, SMILES C[NH2+][C@H]1C[C@@H]([NH3+])[C@H](O)[C@@H](O[C@@H]2O[C@H](CO)[C@H](O)[C@@H]3OC4(O[C@H]23)O[C@H]([C@H]([NH3+])CO)[C@H](O)[C@H](O)[C@H]4O)[C@@H]1O
- H2O (WATER; mnx:WATER), H2O, charge 0, SMILES [H]O[H]
EC numbers: 1.14.20

The same reaction in each source database:
- MetaCyc RXN-23139: hygromycin C + dioxygen + 2-oxoglutarate => hygromycin B + H2O + succinate + CO2
